Pathway figure: p53-induced cell cycle control and apoptosis
Paper: The Role of AKT/mTOR Pathway in Stress Response to UV-Irradiation: Implication in Skin Carcinogenesis by Regulation of Apoptosis, Autophagy and Senescence. Elwira Strozyk, et al. Int J Mol Sci. 2013 Aug;14(8):15260-15285. PMC3759859, F3
Candidate Homo sapiens genes, from OCR of the figure and alias matching: ATM, ATR, MDM2, BAX

Caption: p53-induced cell cycle control and apoptosis. UV-induced DNA damage activates ATR, ATM and DNA-PK kinases, which via check point kinases Chk1/2 signal to activate p53 and DNA damage repair. Activated p53 transcriptionally regulates the cell cycle control protein p21 and several components of the pro-apoptotic pathway. Pro-apoptotic Bax, Bak, Noxa and PUMA proteins and additionally death receptors CD95 and DR5 become up-regulated while p53 trans-represses anti-apoptotic Bcl-2 and Bcl-xL. Moreover, p53 induces apoptosis by direct interaction with the mitochondrial membrane. UV-activated AKT inhibits p53 by activation of its regulator MDM2 and/or by inhibition of Chk1/2. Above that, by inhibition of Chk1/2 AKT may interfere with DNA damage repair and directly inhibit p21.
